SynGO synapse annotation of Cyth2
GO-CAM causal activity model. Organism: Rattus norvegicus.
Rationale: In purified synaptosomes from rat brain, cytohesin-2 interacts with the PDZ domain-containing protein tamalin, which binds mGluR1 at the postsynaptic membrane. The binding of cytohesin-2 to tamalin was identified in a Y2H screen. Cytohesin-2 is enriched in PSD-fractions (Fig. 6a). PSD-95 and mGluR1 were mostly enriched in the PSDIII fraction, whereas tamalin and cytohesin-2 were enriched in the PSDII fraction, indicating a more loosely association with postsynaptic membranes. Antibody: Rabbit cytohesin-2 antisera were raised against an N-terminal sequence (aa 1-26). The antibody exhibited some (<5%) cross-reactivity with cytohesin-1 and -3. No KO-control. Experimental description: Adult rat whole brains were homogenized and fractionated into cytosols and P1 and P2 membrane fractions...
Gene products: Cyth2

Annotated activities:
1. activity of Cyth2 [cell fractionation, cell-based assay, direct assay, immunodetection assay, qualitative western immunoblotting: PMID 11850456]
   occurs in: extrinsic component of postsynaptic specialization membrane (part of brain) [PMID 11850456]